Membrane Lipid Metabolism in Escherichia coli str. K-12 substr. MG1655
Subsystem of iAF1260, a genome-scale metabolic model of Escherichia coli str. K-12 substr. MG1655. It holds 42 reactions and 15 genes.

- FAD + Stearoyl-CoA (n-C18:0CoA) ⇌ FADH2 + Trans-Octadec-2-enoyl-CoA in the cytosol. Acyl-CoA dehydrogenase (octadecanoyl-CoA), encoded by fadE [b0221].
- (S)-3-Hydroxyoctadecanoyl-CoA ⇌ H2O + Trans-Octadec-2-enoyl-CoA in the cytosol. 3-hydroxyacyl-CoA dehydratase (3-hydroxyoctadecanoyl-CoA) (EC 4.2.1.134, 4.2.1.17), encoded by fadJ [b2341] or fadB [b3846].
- (S)-3-Hydroxybutanoyl-CoA ⇌ Crotonoyl-CoA + H2O in the cytosol. 3-hydroxyacyl-CoA dehydratase (3-hydroxybutanoyl-CoA) (EC 4.2.1.150, 4.2.1.17, 4.2.1.55), encoded by fadB [b3846] or fadJ [b2341].
- Butanoyl-CoA + FAD ⇌ Crotonoyl-CoA + FADH2 in the cytosol. Acyl-CoA dehydrogenase (butanoyl-CoA) (EC 1.3.99.3, 1.3.8.1, 1.3.99.-, 1.3.3.6, 1.3.8.7), encoded by fadE [b0221].
- (S)-3-Hydroxyhexanoyl-CoA ⇌ H2O + Trans-Hex-2-enoyl-CoA in the cytosol. 3-hydroxyacyl-CoA dehydratase (3-hydroxyhexanoyl-CoA) (EC 4.2.1.17, 4.2.1.74), encoded by fadJ [b2341] or fadB [b3846].
- FAD + Hexanoyl-CoA (n-C6:0CoA) ⇌ FADH2 + Trans-Hex-2-enoyl-CoA in the cytosol. Acyl-CoA dehydrogenase (hexanoyl-CoA) (EC 1.3.99.3), encoded by fadE [b0221].
- (S)-3-Hydroxyoctanoyl-CoA ⇌ H2O + Trans-Oct-2-enoyl-CoA in the cytosol. 3-hydroxyacyl-CoA dehydratase (3-hydroxyoctanoyl-CoA) (EC 4.2.1.17, 4.2.1.74), encoded by fadJ [b2341] or fadB [b3846].
- FAD + Octanoyl-CoA (n-C8:0CoA) ⇌ FADH2 + Trans-Oct-2-enoyl-CoA in the cytosol. Acyl-CoA dehydrogenase (octanoyl-CoA) (EC 1.3.99.3, 1.3.99.-, 1.3.3.6, 1.3.8.8, 1.3.8.7), encoded by fadE [b0221].
- (S)-3-Hydroxydecanoyl-CoA ⇌ Trans-Dec-2-enoyl-CoA + H2O in the cytosol. 3-hydroxyacyl-CoA dehydratase (3-hydroxydecanoyl-CoA) (EC 4.2.1.17, 4.2.1.74), encoded by fadB [b3846] or fadJ [b2341].
- Decanoyl-CoA (n-C10:0CoA) + FAD ⇌ Trans-Dec-2-enoyl-CoA + FADH2 in the cytosol. Acyl-CoA dehydrogenase (decanoyl-CoA) (EC 1.3.99.3), encoded by fadE [b0221].
- (S)-3-Hydroxydodecanoyl-CoA ⇌ Trans-Dodec-2-enoyl-CoA + H2O in the cytosol. 3-hydroxyacyl-CoA dehydratase (3-hydroxydodecanoyl-CoA) (EC 4.2.1.17, 4.2.1.74), encoded by fadB [b3846] or fadJ [b2341].
- Dodecanoyl-CoA (n-C12:0CoA) + FAD ⇌ Trans-Dodec-2-enoyl-CoA + FADH2 in the cytosol. Acyl-CoA dehydrogenase (dodecanoyl-CoA) (EC 1.3.99.3, 1.3.99.-, 1.3.3.6, 1.3.8.8, 1.3.8.7), encoded by fadE [b0221].
- (S)-3-Hydroxytetradecanoyl-CoA ⇌ H2O + Trans-Tetradec-2-enoyl-CoA in the cytosol. 3-hydroxyacyl-CoA dehydratase (3-hydroxytetradecanoyl-CoA) (EC 4.2.1.17, 4.2.1.74), encoded by fadJ [b2341] or fadB [b3846].
- FAD + Tetradecanoyl-CoA (n-C14:0CoA) ⇌ FADH2 + Trans-Tetradec-2-enoyl-CoA in the cytosol. Acyl-CoA dehydrogenase (tetradecanoyl-CoA) (EC 1.3.99.3, 1.3.8.9, 1.3.99.-, 1.3.3.6, 1.3.8.8, 1.3.8.7), encoded by fadE [b0221].
- (S)-3-Hydroxyhexadecanoyl-CoA ⇌ H2O + Trans-Hexadec-2-enoyl-CoA in the cytosol. 3-hydroxyacyl-CoA dehydratase (3-hydroxyhexadecanoyl-CoA) (EC 4.2.1.17, 4.2.1.74), encoded by fadB [b3846] or fadJ [b2341].
- FAD + Palmitoyl-CoA (n-C16:0CoA) ⇌ FADH2 + Trans-Hexadec-2-enoyl-CoA in the cytosol. Acyl-CoA dehydrogenase (hexadecanoyl-CoA) (EC 1.3.99.3, 1.3.8.9, 1.3.99.-, 1.3.3.6, 1.3.8.8, 1.3.8.7), encoded by fadE [b0221].
- (S)-3-Hydroxydodecanoyl-CoA + NAD+ → 3-Oxododecanoyl-CoA + H+ + NADH in the cytosol. 3-hydroxyacyl-CoA dehydrogenase (3-oxododecanoyl-CoA) (EC 1.1.1.35, 1.1.1.211), encoded by fadJ [b2341] or fadB [b3846].
- 3-Oxododecanoyl-CoA + CoA → Acetyl-CoA + Decanoyl-CoA (n-C10:0CoA) in the cytosol. 3-ketoacyl-CoA thiolase, encoded by fadI [b2342] or fadA [b3845].
- 2 Acetyl-CoA ⇌ Acetoacetyl-CoA + CoA in the cytosol. Acetyl-CoA C-acetyltransferase (EC 2.3.1.9), encoded by atoB [b2224].
- Acetoacetyl-CoA + CoA → 2 Acetyl-CoA in the cytosol. 3-ketoacyl-CoA thiolase (EC 2.3.1.9), encoded by fadA [b3845] or fadI [b2342].
- Acetyl-CoA + ATP + Bicarbonate → ADP + H+ + Malonyl CoA + Phosphate in the cytosol. Acetyl-CoA carboxylase (EC 6.4.1.2), encoded by accC [b3256] and accB [b3255] and accA [b0185] and accD [b2316].
- Acyl carrier protein + Malonyl CoA ⇌ CoA + Malonyl-[acyl-carrier protein] in the cytosol. Malonyl-CoA-ACP transacylase (EC 2.3.1.85, 2.3.1.86, 2.3.1.0, 2.3.1.39, 2.3.1.-), encoded by acpP [b1094] and fabD [b1092].
- Acetyl-ACP + H+ + Malonyl-[acyl-carrier protein] → Acyl carrier protein + Acetoacetyl-ACP + CO2 in the cytosol. Beta-ketoacyl-ACP synthase (EC 2.3.1.180, 2.3.1.85, 2.3.1.86, 2.3.1.179, 2.3.1.-, 2.3.1.41), encoded by fabB [b2323] or fabF [b1095].
- Acyl carrier protein + Acetyl-CoA ⇌ Acetyl-ACP + CoA in the cytosol. Acetyl-CoA ACP transacylase (EC 2.3.1.180, 2.3.1.85, 2.3.1.86, 2.3.1.179, 2.3.1.-, 2.3.1.38, 2.3.1.41), encoded by acpP [b1094] and fabH [b1091].
- Acetyl-CoA + H+ + Malonyl-[acyl-carrier protein] → Acetoacetyl-ACP + CO2 + CoA in the cytosol. Beta-ketoacyl-ACP synthase (2) (EC 2.3.1.180), encoded by fabH [b1091].
- H+ + Malonyl-[acyl-carrier protein] → Acetyl-ACP + CO2 in the cytosol. Malonyl-ACP decarboxylase (EC 4.1.1.87), encoded by fabB [b2323].
- (S)-3-Hydroxytetradecanoyl-CoA + NAD+ → 3-Oxotetradecanoyl-CoA + H+ + NADH in the cytosol. 3-hydroxyacyl-CoA dehydrogenase (3-oxotetradecanoyl-CoA) (EC 1.1.1.35, 1.1.1.211), encoded by fadB [b3846] or fadJ [b2341].
- 3-Oxotetradecanoyl-CoA + CoA → Acetyl-CoA + Dodecanoyl-CoA (n-C12:0CoA) in the cytosol. 3-ketoacyl-CoA thiolase, encoded by fadI [b2342] or fadA [b3845].
- (S)-3-Hydroxyhexadecanoyl-CoA + NAD+ → 3-Oxohexadecanoyl-CoA + H+ + NADH in the cytosol. 3-hydroxyacyl-CoA dehydrogenase (3-oxohexadecanoyl-CoA) (EC 1.1.1.35, 1.1.1.211), encoded by fadB [b3846] or fadJ [b2341].
- 3-Oxohexadecanoyl-CoA + CoA → Acetyl-CoA + Tetradecanoyl-CoA (n-C14:0CoA) in the cytosol. 3-ketoacyl-CoA thiolase, encoded by fadI [b2342] or fadA [b3845].
- (S)-3-Hydroxyoctadecanoyl-CoA + NAD+ → 3-Oxooctadecanoyl-CoA + H+ + NADH in the cytosol. 3-hydroxyacyl-CoA dehydrogenase (3-oxooctadecanoyl-CoA) (EC 1.1.1.35), encoded by fadB [b3846] or fadJ [b2341].
- 3-Oxooctadecanoyl-CoA + CoA → Acetyl-CoA + Palmitoyl-CoA (n-C16:0CoA) in the cytosol. Acetyl-CoA acyltransferase (hexadecanoyl-CoA), (r), encoded by fadI [b2342] or fadA [b3845].
- Hexadecenoyl-CoA (n-C16:1CoA) → Trans-Hexadec-2-enoyl-CoA in the cytosol. 3-cis-2-trans-enoyl-CoA isomerase (EC 5.3.3.8), encoded by fadB [b3846].
- (S)-3-Hydroxybutanoyl-CoA + NAD+ → Acetoacetyl-CoA + H+ + NADH in the cytosol. 3-hydroxyacyl-CoA dehydrogenase (acetoacetyl-CoA) (EC 1.1.1.35), encoded by fadJ [b2341] or fadB [b3846].
- (S)-3-Hydroxyhexanoyl-CoA + NAD+ → 3-Oxohexanoyl-CoA + H+ + NADH in the cytosol. 3-hydroxyacyl-CoA dehydrogenase (3-oxohexanoyl-CoA) (EC 1.1.1.35, 1.1.1.211), encoded by fadJ [b2341] or fadB [b3846].
- 3-Oxohexanoyl-CoA + CoA → Acetyl-CoA + Butanoyl-CoA in the cytosol. 3-ketoacyl-CoA thiolase, encoded by fadI [b2342] or fadA [b3845].
- (S)-3-Hydroxyoctanoyl-CoA + NAD+ → 3-Oxooctanoyl-CoA + H+ + NADH in the cytosol. 3-hydroxyacyl-CoA dehydrogenase (3-oxooctanoyl-CoA) (EC 1.1.1.35, 1.1.1.211), encoded by fadB [b3846] or fadJ [b2341].
- 3-Oxooctanoyl-CoA + CoA → Acetyl-CoA + Hexanoyl-CoA (n-C6:0CoA) in the cytosol. 3-ketoacyl-CoA thiolase, encoded by fadA [b3845] or fadI [b2342].
- (S)-3-Hydroxydecanoyl-CoA + NAD+ → 3-Oxodecanoyl-CoA + H+ + NADH in the cytosol. 3-hydroxyacyl-CoA dehydrogenase (3-oxodecanoyl-CoA) (EC 1.1.1.35, 1.1.1.211), encoded by fadJ [b2341] or fadB [b3846].
- 3-Oxodecanoyl-CoA + CoA → Acetyl-CoA + Octanoyl-CoA (n-C8:0CoA) in the cytosol. 3-ketoacyl-CoA thiolase, encoded by fadI [b2342] or fadA [b3845].
- Octadecenoyl-CoA (n-C18:1CoA) → Trans-Octadec-2-enoyl-CoA in the cytosol. 3-cis-2-trans-enoyl-CoA isomerase (EC 5.3.3.8), encoded by fadB [b3846].
- Tetradecenoyl-CoA (n-C14:1CoA) → Trans-Tetradec-2-enoyl-CoA in the cytosol. 3-cis-2-trans-enoyl-CoA isomerase (EC 5.3.3.8), encoded by fadB [b3846].

Genes: atoB, fadE, accC, accB, accA, accD, acpP, fabH, fadB, fadJ, fabB, fabF, fadA, fadI, fabD